microRNA: hsa-miR-34c-5p
Species: Homo sapiens
Database: miRTarBase
Content: experimentally tested microRNA to target interactions; genes are those of the organism named

Repressed targets with strong evidence (49):
- AXL (AXL receptor tyrosine kinase): ChIP-seq, Luciferase reporter assay, Microarray, qRT-PCR, Western blot; Luciferase reporter assay, qRT-PCR; PMID 26667302, 26287733
- RUNX2 (RUNX family transcription factor 2): Luciferase reporter assay, qRT-PCR, Western blot; PMID 23720736
- SNCA (synuclein alpha): Luciferase reporter assay, qRT-PCR, Western blot; PMID 25541488
- CCNE2 (cyclin E2): Luciferase reporter assay (site CAAUUCACAAGUUACACUGCCA); Luciferase reporter assay, Other, PAR-CLIP; PMID 19461653, 20130964
- CDK4 (cyclin dependent kinase 4): Luciferase reporter assay (site GUGAGCAAUGGAGUGGCUGCCA); Microarray, Western blot, RTPCR; Luciferase reporter assay, Microarray, Western blot, RTPCR, Other, rna-seq; PMID 19461653, 20924086, 33748099, 20130964
- HMGB1 (high mobility group box 1): Luciferase reporter assay, Western blotting, qRT-PCR (site AGCUUAAAAUACAAGACUGCCA); PMID 32157741
- MYCN (MYCN proto-oncogene, bHLH transcription factor): Luciferase reporter assay, Western blot (site CCACACGGACAGUCACUGCCA); PMID 22020437
- NANOG (Nanog homeobox): Luciferase reporter assay, Western blot (site UAGCUGUCUUCAGACACUCCA); PMID 22020437
- NOTCH4 (notch receptor 4): EMSA, Luciferase reporter assay, Western blot (site AGGCAGUGUAGUUAGCUGAUUGC); PMID 22074923
- NOTCH1 (notch receptor 1): Luciferase reporter assay, Microarray, qRT-PCR, Western blot; Luciferase reporter assay, qRT-PCR, Western blot (site UAUUUUACACAGAAACACUGCCU); PMID 22498974, 23955600
- ITPR1 (inositol 1,4,5-trisphosphate receptor type 1): qRT-PCR, Western blot; PMID 24960059
- FOSL1 (FOS like 1, AP-1 transcription factor subunit): Immunoblot, Luciferase reporter assay, qRT-PCR; PMID 23001043
- MAZ (MYC associated zinc finger protein): Luciferase reporter assay, Western blot, immunofluorescence assays, qRT-PCR (site GCAGCCACUGCCCG); qRT-PCR, Western blot, Luciferase reporter assay (site CACUGCC); PMID 25201524, 28153728
- YY1 (YY1 transcription factor): Flow, Luciferase reporter assay, qRT-PCR, Western blot (site UUUUUCCAAAAAAAUACUGCCAG); PMID 24970812
- TJP1 (tight junction protein 1): qRT-PCR, Western blot; PMID 28153728
- CLDN1 (claudin 1): Immunohistochemistry (IHC), Luciferase reporter assay, qRT-PCR, Western blotting; PMID 32586280
- CDH2 (cadherin 2): Immunohistochemistry (IHC), Luciferase reporter assay, qRT-PCR, Western blotting; PMID 32586280
- TGIF2 (TGFB induced factor homeobox 2): ELISA, Luciferase reporter assay, qRT-PCR, Western blot; PMID 26722295
- PABPC1 (poly(A) binding protein cytoplasmic 1): qRT-PCR, Western blot; PMID 26097561
- PDGFRA (platelet derived growth factor receptor alpha): In situ hybridization, Luciferase reporter assay, qRT-PCR, Western blot; PMID 23805317
- GALNT7 (polypeptide N-acetylgalactosaminyltransferase 7): Luciferase reporter assay, qRT-PCR, Western blot (site CACUGCC, CAC****); PMID 24482044
- SNAI1 (snail family transcriptional repressor 1): Luciferase reporter assay, qRT-PCR, Western blot (site CGUUAGUCGAUUGAUGUGACGGA); PMID 22134354
- CDK6 (cyclin dependent kinase 6): Next Generation Sequencing (NGS), qRT-PCR, Western blot (site UAUAACUACAUAUUGACUGCCAA, AGCAGUGUGGAAAUUCACUGCCU); PMID 26795575
- MUC2 (mucin 2, oligomeric mucus/gel-forming): Immunohistochemistry, Immunoprecipitaion, Luciferase reporter assay, qRT-PCR, Western blot; PMID 27835575
- BMF (Bcl2 modifying factor): Immunoblot, Immunoprecipitaion, Luciferase reporter assay, qRT-PCR; PMID 22370637
- SYT1 (synaptotagmin 1): FACS, Immunofluorescence, Luciferase reporter assay, qRT-PCR, Western blotting (site UGCCCUUCAUCAUACCACUGCCC); PMID 32092796
- HNF4A (hepatocyte nuclear factor 4 alpha): Luciferase reporter assay (site cuaagggccacaucccacugcca); Luciferase reporter assay (site CUAAGGGCCACAUCCCACUGCCA, UUCUCAUGUUGAAGCCACUGCCU); PMID 22232426, 23298640
- PDGFRB (platelet derived growth factor receptor beta): In situ hybridization, Luciferase reporter assay, qRT-PCR, Western blot; PMID 23805317
- VEZT (vezatin, adherens junctions transmembrane protein): Luciferase reporter assay, qRT-PCR, Western blot (site GCCUAGCAAGCAACCCACUGCCU3'); PMID 21156161
- CCND1 (cyclin D1): Next Generation Sequencing (NGS), qRT-PCR, Western blot; PMID 26795575
- MAPT (microtubule associated protein tau): Luciferase reporter assay (site CGUGAGAGCCAAUCACUGCCU, CGUGAGAGCCCAAUGAAUUAAU); PMID 23423488
- NCOA1 (nuclear receptor coactivator 1): Luciferase reporter assay, Western blotting, qRT-PCR, ELISA (site UUCAAAUCAAAUGUCACUGCCA); PMID 33842985
- CDH1 (cadherin 1): qRT-PCR, luciferasereporterassay, westernblotting; PMID 32586280
- MET (MET proto-oncogene, receptor tyrosine kinase): Luciferase reporter assay (site UCCAAUGGUUUUUUCACUGCCU, AAUUAGAUACUUGUCACUGCCU); Luciferase reporter assay; Microarray, Western blot, RTPCR; Luciferase reporter assay (site GUCCAAUGGUUUUUUCACUGCCU, GAAUUAGAUACUUGUCACUGCCU); Next Generation Sequencing (NGS), qRT-PCR, Western blot (site GUCCAAUGGUUUUUUCACUGCCU, GAAUUAGAUACUUGUCACUGCCU); PMID 19461653, 20198305, 20924086, 22419847, 23922103, 26795575
- MAP2K1 (mitogen-activated protein kinase kinase 1): qRT-PCR, Western blot; PMID 24960059
- GABRA3 (gamma-aminobutyric acid type A receptor subunit alpha3): Luciferase reporter assay; PMID 25766675
- E2F3 (E2F transcription factor 3): Luciferase reporter assay (site AAUUAAUUUGUAAACACUGCCA); Luciferase reporter assay, Western blot (site caauuaauuugUAAaCACUGCCa, caauuaauuugTTGaTTAATGGa); Immunocytochemistry, Immunofluorescence, Luciferase reporter assay, qRT-PCR, Western blot (site CAAUUAAUUUGUAAACACUGCCA); Western blot; Luciferase reporter assay, Western blot, Other, Immunocytochemistry, Immunofluorescence, qRT-PCR, PAR-CLIP; PMID 19461653, 18768788, 23983607, 25846116, 20130964
- SOX2 (SRY-box transcription factor 2): Luciferase reporter assay, Western blot (site UGGCAAUCAAAUGUCCAUUGUUU); Luciferase reporter assay, Western blot, qrt-pcr; PMID 22020437, 32586280
- ULBP2 (UL16 binding protein 2): Flow, Luciferase reporter assay, Western blot (site ACCCAAUAGCUCAUUCACUGCCU); PMID 22102694
- GIT1 (GIT ArfGAP 1): Immunohistochemistry, Luciferase reporter assay, Western blot (site UUGGUCCUGCCACGACGGAGCCU, UUGGUCCUGCCAGCUGCCUCCCU); PMID 27698902
- GRM7 (glutamate metabotropic receptor 7): Luciferase reporter assay; PMID 25766675
- UNG (uracil DNA glycosylase): Luciferase reporter assay; PMID 23228472
- IL6R (interleukin 6 receptor): ChIP-seq, Immunofluorescence, qRT-PCR, Western blot (site AGGCAGUG); PMID 24642471
- BCL2 (BCL2 apoptosis regulator): Luciferase reporter assay, qRT-PCR, Western blot; qRT-PCR, Western blot; Next Generation Sequencing (NGS), qRT-PCR, Western blot (site UCGAAUCAGCUAUUUACUGCCAA); Luciferase reporter assay, qRT-PCR, Western blot, Other; PMID 18803879, 24960059, 26795575, 20130964
- MYC (MYC proto-oncogene, bHLH transcription factor): Luciferase reporter assay (site UUAGCCAUAAUGUAAACUGCCUC); Immunoprecipitaion, Luciferase reporter assay, Microarray, qRT-PCR, Western blot (site AUUUAGCCAUAAUGUAAACUGCCUCAAA); Luciferase reporter assay, Other, Immunoprecipitaion, Microarray, qRT-PCR, Western blot, TRAP; PMID 19461653, 22585994, 20212154
- RARG (retinoic acid receptor gamma): Luciferase reporter assay, qRT-PCR; PMID 23097316
- ZAP70 (zeta chain of T cell receptor associated protein kinase 70): Immunoblot, Luciferase reporter assay; PMID 21205967
- GABBR2 (gamma-aminobutyric acid type B receptor subunit 2): Luciferase reporter assay; PMID 25766675
- SOX4 (SRY-box transcription factor 4): Immunohistochemistry (IHC), Luciferase reporter assay, qRT-PCR, Western blotting; PMID 32586280

Weak evidence from HITS-CLIP, PMID 22927820 (1):
- MKLN1 (muskelin 1)

Weak evidence from HITS-CLIP, PMID 23313552 (2):
- JARID2 (jumonji and AT-rich interaction domain containing 2)
- POTED (POTE ankyrin domain family member D)

Weak evidence from HITS-CLIP, PMID 23824327 (7):
AASDHPPT, CLIC5, CPEB3, DDA1, IER5, ITGB3, SSX5

Weak evidence from HITS-CLIP, PMID 24906430 (2):
ITGA11, VAV3

Weak evidence from HITS-CLIP, PMID 28735896 (1):
- MRNIP (MRN complex interacting protein)

Weak evidence from Microarray, PMID 19461653 (3):
- CAV1 (caveolin 1)
- MYB (MYB proto-oncogene, transcription factor)
- SRSF2 (serine and arginine rich splicing factor 2)

Weak evidence from PAR-CLIP, PMID 20371350 (8):
- SMAD4 (SMAD family member 4)
- VPS37D (VPS37D subunit of ESCRT-I)
- VCF1 (VCP nuclear cofactor family member 1)
- PAPLN (papilin, proteoglycan like sulfated glycoprotein)
- VASN (vasorin)
- COA8 (cytochrome c oxidase assembly factor 8)
- HSPA1B (heat shock protein family A (Hsp70) member 1B)
- TPCN2 (two pore segment channel 2)

Weak evidence from PAR-CLIP, PMID 21572407 (11):
BMP3 CBX3 EVI5L GXYLT2 HOXA13 HSPA13 KBTBD6 MIGA1 MOAP1 SLC35G2 ZDHHC16

Weak evidence from PAR-CLIP, PMID 22012620 (4):
- C18orf32 (chromosome 18 open reading frame 32)
- PODXL (podocalyxin like)
- RWDD2A (RWD domain containing 2A)
- TGFBR2 (transforming growth factor beta receptor 2)

Weak evidence from PAR-CLIP, PMID 22100165 (4):
CTIF, DNAAF3, GMFB, MFSD8

Weak evidence from PAR-CLIP, PMID 22291592 (1):
MAST3

Weak evidence from PAR-CLIP, PMID 23446348 (24):
SATB2, GAS1, SAR1A, ZNF623, ZRSR2P1, VPS37B, TMEM167A, PHF19, XBP1P1, ZNF551, PEG10, RTL8A, TM9SF3, SHOC2, ZNF644, DCTN5, FICD, TXNIP, SESN2, BCL2L13, CDKN1B, RRAGD, UBXN2B, UBL4A

Weak evidence from PAR-CLIP, PMID 23592263 (32):
- ARHGAP1 (Rho GTPase activating protein 1)
- ATXN1L (ataxin 1 like)
- BAZ2A (bromodomain adjacent to zinc finger domain 2A)
- CCL22 (C-C motif chemokine ligand 22)
- CNOT4 (CCR4-NOT transcription complex subunit 4)
- COPZ1 (coat protein complex I subunit zeta 1)
- CYTH3 (cytohesin 3)
- DDX19B (DEAD-box helicase 19B)
- DYRK3 (dual specificity tyrosine phosphorylation regulated kinase 3)
- EDEM3 (ER degradation enhancing alpha-mannosidase like protein 3)
- EFNB1 (ephrin B1)
- FOXN3 (forkhead box N3)
- GPR156 (G protein-coupled receptor 156)
- HIRIP3 (HIRA interacting protein 3)
- IFNLR1 (interferon lambda receptor 1)
- KMT2D (lysine methyltransferase 2D)
- LNPK (lunapark, ER junction formation factor)
- MBD6 (methyl-CpG binding domain protein 6)
- MDM4 (MDM4 regulator of p53)
- MKNK2 (MAPK interacting serine/threonine kinase 2)
- NEUROD2 (neuronal differentiation 2)
- PLA2G2D (phospholipase A2 group IID)
- RGP1 (RGP1 partner of RAB6A GEF complex)
- SF3B3 (splicing factor 3b subunit 3)
- SHMT1 (serine hydroxymethyltransferase 1)
- SLC4A2 (solute carrier family 4 member 2)
- SPAM1 (sperm adhesion molecule 1)
- SSBP2 (single stranded DNA binding protein 2)
- SYNGR2 (synaptogyrin 2)
- TNRC18P2 (trinucleotide repeat containing 18 pseudogene 2)
- TSN (translin)
- UST (uronyl 2-sulfotransferase)

Weak evidence from PAR-CLIP, PMID 24398324 (1):
- GIGYF1 (GRB10 interacting GYF protein 1)

Weak evidence from PAR-CLIP, PMID 26701625 (19):
- ANKS1A (ankyrin repeat and sterile alpha motif domain containing 1A)
- CRABP2 (cellular retinoic acid binding protein 2)
- FKBP8 (FKBP prolyl isomerase 8)
- FZR1 (fizzy and cell division cycle 20 related 1)
- KLHDC10 (kelch domain containing 10)
- LDHA (lactate dehydrogenase A)
- MAP4 (microtubule associated protein 4)
- MLLT1 (MLLT1 super elongation complex subunit)
- NFE2L1 (NFE2 like bZIP transcription factor 1)
- PDXK (pyridoxal kinase)
- PGAP4 (post-GPI attachment to proteins GalNAc transferase 4)
- POLL (DNA polymerase lambda)
- PTPRJ (protein tyrosine phosphatase receptor type J)
- RAB11FIP4 (RAB11 family interacting protein 4)
- RALY (RALY heterogeneous nuclear ribonucleoprotein)
- SEC61A1 (SEC61 translocon subunit alpha 1)
- SHANK3 (SH3 and multiple ankyrin repeat domains 3)
- SKI (SKI proto-oncogene)
- TRPV2 (transient receptor potential cation channel subfamily V member 2)

Weak evidence from PAR-CLIP, PMID 27292025 (9):
- PPP1R11 (protein phosphatase 1 regulatory inhibitor subunit 11)
- ZMYM4 (zinc finger MYM-type containing 4)
- DGAT2L6 (diacylglycerol O-acyltransferase 2 like 6)
- ATP6V1E1 (ATPase H+ transporting V1 subunit E1)
- NUDT3 (nudix hydrolase 3)
- ADGRG3 (adhesion G protein-coupled receptor G3)
- RDH11 (retinol dehydrogenase 11)
- MCFD2 (multiple coagulation factor deficiency 2, ER cargo receptor complex subunit)
- ZNF614 (zinc finger protein 614)

Weak evidence from qRT-PCR, PMID 24367666 (2):
- HSP90AA1 (heat shock protein 90 alpha family class A member 1)
- PTENP1 (phosphatase and tensin homolog pseudogene 1)
